Reaction: 4alpha-methylzymosterol (MNXM1104216) + 2 O2 (MNXM735438) + NADPH (MNXM738702) = formate (MNXM39) + NADP(+) (MNXM5) + zymosterol (MNXM738369) + 2 H2O (WATER)
Not balanced or not checked.

The same reaction in each source database:
- ModelSEED: NADPH + 2 O2 + 2 H+ + 4-methylzymosterol = 2 H2O + NADP + Formate + Zymosterol

Names: 4alpha-methylzymosterol demethylase; R_4MZYMDM

Source identifiers: ModelSEED rxn34585
MetaNetX MNXR180662
